Caption: Transcriptional and posttranscriptional regulation of the TIA pathway and influence of environmental factors on TIA biosynthesis. Top panel: complex regulation of the TIA pathways. Environmental factors, such as herbivores, pathogens, UV, and temperature influence TIA biosynthesis by modulating the expression of TFs (e.g., ORCA3 and MYC2) and pathway genes. ORCAs (ORCA2, ORCA, ORCA4, ORCA5, and ORA6) and BIS’ (BIS1, BIS2, and BIS3) are present as clusters in C. roseus genome and exhibit intra-cluster regulation (e.g., ORCA5 activates ORCA3 and 4). The ORCAs, CrMYC2, BIS’, CrWRKY1, and CrGATA1 are transcriptional activators, whereas GBFs, ZCTs, JAZs, RMT and CrPIF1 are repressors of the TIA pathway. Middle panel: selective and post-translational regulations of upstream and midstream pathway genes. CrMYC2, ORCAs, and CrWRKY1 regulate upstream indole branch and the midstream pathway genes (from TDC to MAT), whereas BIS’ regulate the iridoid branch genes (from GES to 7DLH). Many TFs are phosphorylated, leading to functional alteration. The MAPKK1-MPK3 cascade phosphorylate CrMYC2 and ORCAs to regulate their activity. MPK3 expression and kinase activity are induced by pathogens (including fungal endophytes) and temperature. GBFs repress the activities of ORCA3 and BIS1. RMT1 represses the ORCA3 activity on target gene promoters. Lower panel: light regulation of the vindoline pathway. CrGATA1 and CrPIF1 regulate the downstream vindoline pathway. Light (in particular, red light) activates CrGATA1, while causes the degradation of CrPIF1, a repressor of CrGATA1. Protein-protein interaction between CrMYC2-GBFs, CrMYC2-JAZs, RMT-JAZ, and BIS1-BIS2 are indicated by dotted lines. Solid blue arrows indicate direct activation, dotted arrows indicate indirect or unclarified activation, and T-bars represent repression. Phosphorylation of ORCAs and MYC2 is indicated by circled P. BIS1/2/3 bHLH iridoid synthesis 1/2/3, MAPKK1 mitogen-activated protein kinase kinase 1, MPK3 mitogen-activated protein kinase 3, GBFs G-box binding factors, JAZ jasmonate ZIM domain proteins, ORCA2/3/4/5/6 octadecanoid-derivative responsive Catharanthus AP2-domain, ZCT zinc finger Catharanthus transcription factors, CrPIF1 Catharanthus roseus phytochrome-interacting factor 1, RMT1 repressor of MYC2 targets 1, UV ultraviolet
Paper: Terpenoid indole alkaloid biosynthesis in Catharanthus roseus: effects and prospects of environmental factors in metabolic engineering. Yongliang Liu, et al. Biotechnol Lett. 2021;43(11):2085-2103. PMC8510960, F2
Pathway figure: Terpenoid indole alkaloid biosynthesis in Catharanthus roseus: effects and prospects of environmental factors in metabolic engineering
